Reaction: diphosphate + Valyl-AMP = L-valine + ATP
Not balanced or not checked.
Compounds:
- diphosphate (MNXM11; chebi:33019), HO7P2, charge -3, SMILES [H]OP(=O)([O-])OP(=O)([O-])[O-]
- Valyl-AMP (MNXM169408; sabiorkM:29222)
- L-valine (MNXM199; chebi:57762), C5H11NO2, charge 0, SMILES CC(C)[C@H]([NH3+])C(=O)[O-]
- ATP (MNXM3; chebi:30616), C10H12N5O13P3, charge -4, SMILES NC1=NC=NC2=C1N=CN2[C@@H]1O[C@H](COP(=O)([O-])OP(=O)([O-])OP(=O)([O-])[O-])[C@@H](O)[C@H]1O

The same reaction in each source database:
- SABIO-RK: ATP + Valine = Diphosphate + Valyl-AMP

Names: valine--tRNA ligase
EC numbers: 6.1.1.9 (valine--tRNA ligase)
Source identifiers: SABIO-RK 13710
MetaNetX MNXR132261
